# Phosphoglycerate kinase (gene PGK, UniProt A0Q7J1, HMDBP13058)

Organism: Francisella tularensis subsp. novicida U112
EC: 2.7.2.3
Domains: PGK (PF00162)

## Pathways
Biosynthesis of amino acids (map01230); Biosynthesis of secondary metabolites (map01110); Carbon metabolism (map01200); glycolysis; Glycolysis / Gluconeogenesis (map00010); Microbial metabolism in diverse environments (map01120)

## Gene Ontology
Biological process: glycolysis
Cellular component: cytoplasm
Molecular function: ATP binding; phosphoglycerate kinase activity

## References
PMID 17550600